Map: Complement activation (viruses)
KEGG network variation map nt06136, Homo sapiens
Category: Viral and bacterial infections

[Members]
- Lectin pathway of complement activation (N01311): (MBL2+MASP1/2) -> (C2+C4) -> C3 -> (VSIG4,CR1,CR2,CR3,CR4,(C5+C6+C7+C8+C9))
- SARS-CoV-2 S to lectin pathway of complement cascade (N01312): S -> (MBL2+MASP1/2)
- Classical pathway of complement activation (N01313): ((C1QA,C1QB,C1QC)+C1R+C1S)) -> (C2+C4) -> C3 -> (VSIG4,CR1,CR2,CR3,CR4,(C5+C6+C7+C8+C9))
- SARS-CoV-2 S to classical pathway of complement cascade (N01314): S -> (IgG,IgM) -> ((C1QA,C1QB,C1QC)+C1R+C1S))
- Alternative pathway of complement activation (N00463): C3 -> (VSIG4,CR1,CR2,CR3,CR4,(C5+C6+C7+C8+C9))
- HSV gC to alternative pathway of complement cascade (N00589): GC -| C3b
- KSHV Kaposin to alternative pathway of complement cascade (N00213): KCP -| C4b
- Lectin pathway of coagulation cascade, prothrombin to thrombin (N01315): F2 -- ((MBL2,COLEC10/11,FCN)+MASP2) -> F2a
- SARS-CoV-2 S/N to lectin pathway of coagulation cascade (N01316): (S,N) -> (MBL2,COLEC10/11,FCN)
